Organism: Escherichia coli K-12 MG1655
General function: transport

Gene Ontology:
Function: ATP binding; transport

Protein: Uncharacterized protein YggR (yggR, b2950, UniProt P52052)